Target: PRSS55
Organism: Homo sapiens
Identifier: Q6UWB4
Protein name: Serine protease 55

Regulation collected from pathway and interaction resources:
1. LRRC4 (Leucine-rich repeat-containing protein 4) acts on PRSS55 [Cellinker; PMID 32589946]
2. Signalling regulators without a cited paper, each inhibits PRSS55: ID1, MIR17HG [KEGG]
3. Binding partners, no direction known: TP53 [KEGG]

Intercellular roles and location: adhesion, cell adhesion, cell surface enzyme, cell surface peptidase, intracellular, plasma membrane